A drug

## Efficacy
Central nervous system depressant

This drug is Magnetite.
KEGG drug D09142

## Classification
Risk category of Japanese OTC drugs > Second-class OTC drugs > Crude drugs > Magnetite
Risk category of Japanese OTC drugs > Third-class OTC drugs > Crude drugs > Magnetite
Crude drugs > Others > Minerals

## Comment
Magnetite

## Cross-references
PubChem: 96025822
